D-Galactosyl-3-(N-acetyl-beta-D-galactosaminyl)-L-serine (cpd02903) in ModelSEED biochemistry

formula C18H29N3O13R2, charge 0, mass 470.0; SMILES *NC(=O)[C@H](CO[C@H]1O[C@H](CO)[C@H](O)[C@H](O[C@@H]2O[C@H](CO)[C@H](O)[C@H](O)[C@H]2O)[C@H]1NC(C)=O)NC(*)=O

Synonyms: Peptide beta-D-galactosyl-(1->3)-N-acetyl-alpha-D-galactosaminyl-L-serine; T antigen

KEGG C04776, G00024

Formed in:
- UDP-galactose + Tn antigen <=> UDP + D-Galactosyl-3-(N-acetyl-beta-D-galactosaminyl)-L-serine (rxn39521)
Consumed in:
- H2O + D-Galactosyl-3-(N-acetyl-beta-D-galactosaminyl)-L-serine <=> L-Serine + D-Galactosyl-3-N-acetyl-beta-D-galactosamine (rxn03121, EC 3.2.1.97)
- H2O + D-Galactosyl-3-(N-acetyl-beta-D-galactosaminyl)-L-serine <=> beta-D-Galactopyranosyl-(1->3)-N-acetyl-D-galactosamine + Protein serine (rxn39470)
- UDP-N-acetylglucosamine + D-Galactosyl-3-(N-acetyl-beta-D-galactosaminyl)-L-serine <=> UDP + (Gal)1(GalNAc)1(GlcNAc)1(Ser/Thr)1 (rxn39525)
- CMP-N-acetylneuraminate + D-Galactosyl-3-(N-acetyl-beta-D-galactosaminyl)-L-serine <=> CMP + (Gal)1(GalNAc)1(Neu5Ac)1(Ser/Thr)1 (rxn39526)
- H2O + D-Galactosyl-3-(N-acetyl-beta-D-galactosaminyl)-L-serine <=> Protein serine + (Gal)1(GalNAc)1 (rxn39617)